spx (ZFIN:ZDB-GENE-041210-158)
GO-CAM causal activity model. Organism: Danio rerio.

Annotated activities:
- spx acts causally upstream of or within negative regulation of eating behavior [mutant phenotype: PMID 29116147]